Drug: Ralimetinib mesylate (USAN)
KEGG drug D10659

Properties:
- Formula: C24H29FN6. (CH4SO3)2
- Exact mass: 612.2200
- Mol weight: 612.74

Efficacy:
- Antineoplastic, Mitogen-activated protein kinase inhibitor

Targets:
- P38

Classification:
- Target-based classification of drugs > Protein kinases > Serine/threonine kinases > CMGC group > P38

Comment:
- Chemical structure group: DG01847

Cross-references:
- CAS: 862507-23-1
- PubChem: 254741620
